Reaction: UDP-D-glucose + 2-Deoxystreptamine <-> UDP + 2'-Deamino-2'-hydroxyparomamine (SABIO-RK)

Streptomyces kanamyceticus: 2-deoxystreptamine glucosyltransferase (EC 2.4.1.284), kanF (Q65CC1). Source: Discovery of parallel pathways of kanamycin biosynthesis allows antibiotic manipulation (PMID 21983602).
  UDP-D-glucose + 2-Deoxystreptamine => 2'-Deamino-2'-hydroxyparomamine + UDP